hsa-miR-190a-5p
Homo sapiens, DIANA-TarBase

Experimentally supported targets (74):
- ABHD13 (abhydrolase domain containing 13)
- ACTN4 (actinin alpha 4)
- AFF1 (ALF transcription elongation factor 1)
- AGPAT5 (1-acylglycerol-3-phosphate O-acyltransferase 5)
- ATP23 (ATP23 metallopeptidase and ATP synthase assembly factor homolog)
- ATP6AP2 (ATPase H+ transporting accessory protein 2)
- BRD4 (bromodomain containing 4)
- C5orf15 (chromosome 5 open reading frame 15)
- CASP2 (caspase 2)
- CELF1 (CUGBP Elav-like family member 1)
- CHD9 (chromodomain helicase DNA binding protein 9)
- COQ10B (coenzyme Q10B)
- CPEB3 (cytoplasmic polyadenylation element binding protein 3)
- CPSF6 (cleavage and polyadenylation specific factor 6)
- DENND5B (DENN domain containing 5B)
- DIP2C (DIP2 acetate--CoA ligase C (putative))
- DVL3 (dishevelled segment polarity protein 3)
- EIF1AD (eukaryotic translation initiation factor 1A domain containing)
- EIF2AK2 (eukaryotic translation initiation factor 2 alpha kinase 2)
- ELAPOR2 (endosome-lysosome associated apoptosis and autophagy regulator family member 2)
- FARSB (phenylalanyl-tRNA synthetase subunit beta)
- FAT1 (FAT atypical cadherin 1)
- FERRY3 (FERRY endosomal RAB5 effector complex subunit 3)
- FNDC3A (fibronectin type III domain containing 3A)
- GDAP2 (ganglioside induced differentiation associated protein 2)
- GLCCI1 (glucocorticoid induced 1)
- HEG1 (heart development protein with EGF like domains 1)
- HPS3 (HPS3 biogenesis of lysosomal organelles complex 2 subunit 1)
- IKZF1 (IKAROS family zinc finger 1)
- KLF6 (KLF transcription factor 6)
- KPNA5 (karyopherin subunit alpha 5)
- LBR (lamin B receptor)
- LRRC1 (leucine rich repeat containing 1)
- MAP1B (microtubule associated protein 1B)
- MARCHF1 (membrane associated ring-CH-type finger 1)
- MINDY2 (MINDY lysine 48 deubiquitinase 2)
- NEUROD1 (neuronal differentiation 1)
- NFIB (nuclear factor I B)
- NIFK (nucleolar protein interacting with the FHA domain of MKI67)
- OAS3 (2'-5'-oligoadenylate synthetase 3)
- PHLPP1 (PH domain and leucine rich repeat protein phosphatase 1)
- PIK3AP1 (phosphoinositide-3-kinase adaptor protein 1)
- PIK3C3 (phosphatidylinositol 3-kinase catalytic subunit type 3)
- PIK3CB (phosphatidylinositol-4,5-bisphosphate 3-kinase catalytic subunit beta)
- POGLUT3 (protein O-glucosyltransferase 3)
- POLG (DNA polymerase gamma, catalytic subunit)
- POLK (DNA polymerase kappa)
- PPA1 (inorganic pyrophosphatase 1)
- PPTC7 (protein phosphatase targeting COQ7)
- RFK (riboflavin kinase)
- RNMT (RNA guanine-7 methyltransferase)
- ROCK1 (Rho associated coiled-coil containing protein kinase 1)
- RPP30 (ribonuclease P/MRP subunit p30)
- RTBDN (retbindin)
- SEC31A (SEC31 homolog A, COPII component)
- SERPINA1 (serpin family A member 1)
- SLC11A2 (solute carrier family 11 member 2)
- SNAP25 (synaptosome associated protein 25)
- STRBP (spermatid perinuclear RNA binding protein)
- TAOK1 (TAO kinase 1)
- THAP1 (THAP domain containing 1)
- TMEM232 (transmembrane protein 232)
- TMEM64 (transmembrane protein 64)
- TNFSF10 (TNF superfamily member 10)
- TNRC6A (trinucleotide repeat containing adaptor 6A)
- TTC39C (tetratricopeptide repeat domain 39C)
- VPS13C (vacuolar protein sorting 13 homolog C)
- WDR7 (WD repeat domain 7)
- WDR82 (WD repeat domain 82)
- XRN1 (5'-3' exoribonuclease 1)
- ZNF12 (zinc finger protein 12)
- ZNF264 (zinc finger protein 264)
- ZNF284 (zinc finger protein 284)
- ZNF850 (zinc finger protein 850)
